# nitrile aminohydrolase
KEGG reaction R05591

Equation
Benzonitrile + 2 H2O <=> Benzoate + Ammonia

Compounds
* H2O (C00001, H2O)
* Ammonia (C00014, NH3)
* Benzoate (C00180, C7H6O2)
* Benzonitrile (C09814, C7H5N)

Substrate-product pairs
* Benzoate / Benzonitrile (RC00959)

Pathways
* Aminobenzoate degradation (map00627)
* Microbial metabolism in diverse environments (map01120)

Enzymes
* nitrilase (EC 3.5.5.1)

Orthologs
* nitrilase (K01501): budding yeast NIT1; Arabidopsis NIT2, NIT1, NIT3
